1-O-decyl-2-acetyl-sn-glycero-3-phosphocholine + H2O = 1-O-decyl-sn-glycero-3-phosphocholine + acetate + H(+)
Rhea reaction RHEA:41376

Left side:
- 1-O-decyl-2-acetyl-sn-glycero-3-phosphocholine [1-decyl-2-acetyl-sn-glycero-3-phosphocholine]: CHEBI:78108; formula C20H42NO7P, charge 0; SMILES CCCCCCCCCCOC[C@H](COP(=O)([O-])OCC[N+](C)(C)C)OC(C)=O
- H2O [water]: CHEBI:15377; formula H2O, charge 0; SMILES O
Right side:
- 1-O-decyl-sn-glycero-3-phosphocholine [1-decyl-sn-glycero-3-phosphocholine]: CHEBI:78109; formula C18H40NO6P, charge 0; SMILES CCCCCCCCCCOC[C@@H](O)COP(=O)([O-])OCC[N+](C)(C)C
- acetate: CHEBI:30089; formula C2H3O2, charge -1; SMILES CC(=O)[O-]
- H(+) [hydron]: CHEBI:15378; formula H, charge 1; SMILES [H+]
Reaction SMILES (left to right): CCCCCCCCCCOC[C@H](COP(=O)([O-])OCC[N+](C)(C)C)OC(C)=O.[H]O[H]>>CCCCCCCCCCOC[C@@H](O)COP(=O)([O-])OCC[N+](C)(C)C.CC(=O)[O-].[H+]
Status: approved, chemically balanced.
Gene Ontology function: GO:0003847 1-alkyl-2-acetylglycerophosphocholine esterase activity
Specific form of: a 1-O-alkyl-2-acetyl-sn-glycero-3-phosphocholine + H2O = a 1-O-alkyl-sn-glycero-3-phosphocholine + acetate + H(+) (RHEA:17777)

Enzymes curated in Swiss-Prot (5 proteins, 5 organisms):
- Homo sapiens (Human): PLA2G7, Platelet-activating factor acetylhydrolase (Q13093; physiological direction left-to-right; experimental; PMID:10504265)
- Bos taurus (Bovine): PLA2G7, Platelet-activating factor acetylhydrolase (Q28017; physiological direction left-to-right; by similarity)
- Canis lupus familiaris (Dog) (Canis familiaris): PLA2G7, Platelet-activating factor acetylhydrolase (Q28262; physiological direction left-to-right; by similarity)
- Cavia porcellus (Guinea pig): PLA2G7, Platelet-activating factor acetylhydrolase (P70683; physiological direction left-to-right; by similarity)
- Mus musculus (Mouse): Pla2g7, Platelet-activating factor acetylhydrolase (Q60963; physiological direction left-to-right; by similarity)

Literature: PMID:10504265
